Enzyme: 6-deoxy-6-sulfo-D-galactonate dehydratase
EC 4.2.1.185
Also called: sulfogalactonate dehydratase; SfcF

## Reactions in KEGG
* 6-Deoxy-6-sulfo-D-galactonate <=> 2-Dehydro-3,6-dideoxy-6-sulfo-D-galactonate + H2O (R13607)

## Orthologs
* 6-deoxy-6-sulfo-D-galactonate dehydratase (sfcF, K28732)
